Possible Homo sapiens genes, matched automatically to the figure's text: TG, ACY1, LPA, PC, MTOR

Caption: Metabolic pathways for PA production. There are three main pathways leading to the production of PA. For de novo synthesis of membrane phospholipids is the LPAAT pathway where G3P, derived largely from the glycolytic intermediate DHAP, is doubly acylated with a fatty acid, first by G3P acyltransferase (GPAT) to generate LPA, and then by LPAAT to generate PA. The DGK pathway involves the phosphorylation of DG to generate PA. DG can be generated from stored triglycerides (TG) by a lipase, or from phosphatidylinositol 4,5-bisphosphate (PIP2) via growth factor-stimulated phospholipase C. The third mechanism is the hydrolysis of phosphatidylcholine (PC) by PLD. Like PLC, the PLD reaction is commonly stimulated by growth factors. The balance between PA and DG is carefully controlled by both DGK and PA phosphatases that convert PA to DG. Both PA and DG are important intermediates in phospholipid biosynthesis. It is hypothesized that the PA input to mTOR is an indicator of sufficient lipid precursors for cell growth and a signal to promote cell cycle progression. GPDH, G3P dehydrogenase.
Paper: Phospholipase D and the Maintenance of Phosphatidic Acid Levels for Regulation of Mammalian Target of Rapamycin (mTOR). David A. Foster, et al. J Biol Chem. 2014 Aug 15;289(33):22583-22588. PMC4132766, FIGURE 1
Pathway figure: Metabolic pathways for PA production
